Target: SPTBN2
Organism: Homo sapiens
Identifier: O15020
Protein name: Spectrin beta chain, non-erythrocytic 2

Regulation collected from pathway and interaction resources:
1. CAPN1 (Calpain-1 catalytic subunit) inhibits SPTBN2 [CA1, Cui2007, Wang; PMID 11880203, 12446661]
2. CALM1 (Calmodulin-1) inhibits SPTBN2 [CA1, Cui2007, Wang; PMID 2492524]
3. CALM2 (Calmodulin-2) inhibits SPTBN2 [CA1, Cui2007, Wang; PMID 2492524]
4. CALM3 (Calmodulin-3) inhibits SPTBN2 [CA1, Cui2007, Wang; PMID 2492524]
5. SRC (Proto-oncogene tyrosine-protein kinase Src) activates SPTBN2 [CA1, Cui2007, Wang; PMID 12446661]
6. E2F4 (Transcription factor E2F4) regulates transcription of SPTBN2 [HTRIdb; PMID 17531812]
7. Binding partners, no direction known: ACTR1A [HINT, HPRD, Lit-BM-17; PMID 11357136, 11461920]; ANK1 [CA1, Cui2007, Wang; PMID 11086001, 2933395, 7621818]; APC [SPIKE; PMID 20936779]; CELSR3 [HPRD, SPIKE; PMID 12421765, 17145710]; EPB41 [CA1, Cui2007, Wang; PMID 1647028, 3121803]; GRIN2A [CA1, Cui2007, Wang; PMID 11677266, 9670010]; PTPRN [CA1, Cui2007, Wang; PMID 11086001]; UNC13B [HPRD, Lit-BM-17; PMID 9704016]

Intercellular roles and location: ecm, extracellular, intracellular, ligand